Text mining of the figure suggests these Homo sapiens genes: SRC, MYC, SKI, WASL, BAD, IKBKB, SKP2

Caption: Network of core pathways that mediate commitment of cells to the division cycle. In the pathway model, the nodes in red are proteins that are present in the G1 and/or G1S modules. Nodes present in green are derived from the literature (they include intermediates or effectors of cellular processes captured by our merged modules). The gray arrows depict interactions taken from the merged G1 and G1S modules. The blue arrows are links added from the literature. The dotted orange boxes highlight cellular signaling pathways, and the dotted gray boxes group molecules involved in regulating similar cellular processes. The dashed blue arrows indicate a known role of the source node in regulating the target node, derived from the literature. AKT and PTK2B are G1-specific high-stress and betweenness nodes. SRC and GRB2 show high stress and betweenness in both modules. ABL and JUN are present as high-stress betweenness nodes only in the G1S modules. A detailed description of the pathways captured is given in the Supplemental Material.
Paper: Delineation of key regulatory elements identifies points of vulnerability in the mitogen-activated signaling network. Noor Jailkhani, et al. Genome Res. 2011 Dec;21(12):2067-2081. PMC3227097, Figure 6
Pathway figure: Network of core pathways that mediate commitment of cells to the division cycle
